DNA polymerase epsilon subunit 3 (gene POLE3, UniProt Q9NRF9, HMDBP00966, locus 9q33); also called Arsenic-transactivated protein, AsTP, CHRAC-17, Chromatin accessibility complex 17 kDa protein, DNA polymerase II subunit 3, DNA polymerase epsilon subunit p17, HuCHRAC17

Organism: Homo sapiens
Type: enzyme
Location: Nucleus (Potential)
General function: Involved in sequence-specific DNA binding
Specific function: Forms a complex with DNA polymerase epsilon subunit CHRAC1 and binds naked DNA, which is then incorporated into chromatin, aided by the nucleosome-remodeling activity of ISWI/SNF2H and ACF1.
Domains: CBFD_NFYB_HMF (PF00808)

Reactions
Deoxynucleoside triphosphate + DNA(n) = Pyrophosphate + DNA(n + 1) (experimental data)
reaction R00375 (experimental data)
reaction R00376 (experimental data)
reaction R00377 (experimental data)
reaction R00378 (experimental data)

Pathways
Base excision repair (map03410); DNA replication (map03030); Human T-cell leukemia virus 1 infection (map05166); Nucleotide excision repair (map03420); Purine metabolism (map00230); Pyrimidine metabolism (map00240)

Associated metabolites
Pyrophosphate; dCTP; Thymidine 5'-triphosphate; dGTP; Deoxyadenosine triphosphate; Phosphate; Cladribine (PMID 19576186)

Gene Ontology
Biological process: DNA replication; histone H3 acetylation
Cellular component: Ada2/Gcn5/Ada3 transcription activator complex; epsilon DNA polymerase complex
Component: cell part; intracellular
Function: nucleic acid binding; dna binding; binding; sequence-specific dna binding
Molecular function: sequence-specific DNA binding; DNA-directed DNA polymerase activity

References
PMID 14702039, PMID 15489334, PMID 18669648, PMID 18691976, PMID 17081983, PMID 19413330, PMID 15164053, PMID 10801849, PMID 10880450